MAN1B1 (Homo sapiens): relations recorded in Recon X
These relations were computed from reaction records, so a cited paper may support only one of the underlying steps.

MAN1B1 controls production of (alpha-D-mannosyl)7-beta-D-mannosyl-diacetylchitobiosyl-L-asparagine, isoform B (protein) [PMID 9592125, 10409699]; D-mannose [PMID 9592125, 10409699, 11007802, 11935292].